MNXR145444: Linoleate 13-lipoxygenase

Reaction: (9Z,12Z)-octadecadienoate + O2 = (9Z,11E)-(13S)-13-Hydroperoxyoctadeca-9,11-dienoic acid
Not balanced or not checked.
Compounds:
- (9Z,12Z)-octadecadienoate (MNXM1108069; chebi:30245), C18H31O2, charge -1, SMILES CCCCC/C=C\C/C=C\CCCCCCCC(=O)[O-]
- O2 (MNXM735438; chebi:15379), O2, charge 0, SMILES O=O
- (9Z,11E)-(13S)-13-Hydroperoxyoctadeca-9,11-dienoic acid (MNXM731159; biggM:13Shpocdcy1829Z11Ea)
EC numbers: 1.13.11.12 (linoleate 13S-lipoxygenase); 1.13.11.33 (arachidonate 15-lipoxygenase)

The same reaction in each source database:
- BiGG LLOX13 (Linoleate 13-lipoxygenase): (9Z,11E)-(13S)-13-Hydroperoxyoctadeca-9,11-dienoic acid = O2 O2 + Linoleic acid (all cis C18:2) n-6
